Illustration of the cellular mechanisms by which BK channels mediate Beta-adrenergic relaxation in UBSM cells with demonstration of the differential outcomes in the wild-type (WT) mouse (top) and the BK-knockout (KO) mouse (bottom), respectively
Central role of the BK channel in urinary bladder smooth muscle physiology and pathophysiology. Georgi V. Petkov. Am J Physiol Regul Integr Comp Physiol. 2014 Sep 15;307(6):R571-R584. PMC4166757, F3

Illustration of the cellular mechanisms by which BK channels mediate β-adrenergic relaxation in UBSM cells with demonstration of the differential outcomes in the wild-type (WT) mouse (top) and the BK-knockout (KO) mouse (bottom), respectively. In UBSM cells from WT mice, functionally active BK channels regulate Ca2+ entry via L-type voltage-dependent Ca2+ channels (VDCC), and, thus, contractility (top). In addition, BK channels are under the local control of the so-called “Ca2+ sparks” caused by Ca2+ release from the ryanodine receptors of the sarcoplasmic reticulum, adjacent to the cell membrane. Following permanent BK channel pore forming α-subunit gene deletion in the BK channel KO mouse, an adaptive compensatory upregulation of the β-AR/cAMP/PKA signaling pathway develops. The enhanced β-AR/PKA activity compensates for the increased Ca2+ entry via L-type VDCC that occurs due to sustained membrane depolarization in the absence of the BK channels. AC, adenylyl cyclase; BK, large-conductance voltage- and Ca2+-activated K+ channels; β-AR, β-adrenergic receptors; VDCC, L-type voltage-dependent Ca2+ channels; Gs, stimulatory G protein; PKA, protein kinase-A; PLB, phospholamban; PLC, phospholipase C; RyR, ryanodine receptor; SR, sarcoplasmic reticulum. This figure is based on information from Brown et al. ().
